Nedocromil calcium (USAN)
KEGG drug D05130

Properties
* Formula: C19H15NO7. Ca
* Exact mass: 409.0474
* Mol weight: 409.4029

Efficacy
* Antiallergic

Class
* Anti-allergic agent
* DG01805  Mediator release inhibitor

Classification
* Anatomical Therapeutic Chemical (ATC) classification > R RESPIRATORY SYSTEM > R01 NASAL PREPARATIONS > R01A DECONGESTANTS AND OTHER NASAL PREPARATIONS FOR TOPICAL USE > R01AC Antiallergic agents, excl. corticosteroids > R01AC07 Nedocromil
* Anatomical Therapeutic Chemical (ATC) classification > R RESPIRATORY SYSTEM > R03 DRUGS FOR OBSTRUCTIVE AIRWAY DISEASES > R03B OTHER DRUGS FOR OBSTRUCTIVE AIRWAY DISEASES, INHALANTS > R03BC Antiallergic agents, excl. corticosteroids > R03BC03 Nedocromil
* Anatomical Therapeutic Chemical (ATC) classification > S SENSORY ORGANS > S01 OPHTHALMOLOGICALS > S01G DECONGESTANTS AND ANTIALLERGICS > S01GX Other antiallergics > S01GX04 Nedocromil
* Drug groups > Anti-allergic agent > DG01805  Mediator release inhibitor > DG01038  Nedocromil

Comment
* Cromoglicic acid derivative
* ATC code: R01AC07 R03BC03 S01GX04
* Chemical structure group: DG01038
* Product (DG01038): D00527<US>

Cross-references
* CAS: 101626-68-0
* PubChem: 47206855
* ChEBI: 51030
* LigandBox: D05130
* NIKKAJI: J2.208.565D
